Ortholog: ergosteryl-3beta-O-L-aspartate synthase
KEGG ortholog K24278
Symbol: ERDS
EC: 6.1.1.12, 2.3.2.37

## Reactions catalysed
tRNA(Asp) + L-Aspartate + ATP <=> L-Aspartyl-tRNA(Asp) + Diphosphate + AMP (R05577)

## Pathways
Aminoacyl-tRNA biosynthesis (map00970)

## Functional classification
KEGG Orthology (KO) > Brite Hierarchies > Protein families: metabolism > Amino acid related enzymes
KEGG Orthology (KO) > Brite Hierarchies > Protein families: genetic information processing > Transfer RNA biogenesis
Enzymes > 2. Transferases > 2.3  Acyltransferases > 2.3.2  Aminoacyltransferases > 2.3.2.37  ergosteryl-3beta-O-L-aspartate synthase
Enzymes > 6. Ligases > 6.1  Forming carbon-oxygen bonds > 6.1.1  Ligases forming aminoacyl-tRNA and related compounds > 6.1.1.12  aspartate---tRNA ligase
Amino acid related enzymes > Aminoacyl-tRNA synthetase > Class II (A)
Transfer RNA biogenesis > Eukaryotic type > Aminoacyl-tRNA synthetases (AARSs) > AARS associated factors

## Cross-references
COG: COG0017 COG2898
GO: 0004815

## References
Yakobov N et al. RNA-dependent sterol aspartylation in fungi. Proc Natl Acad Sci U S A 117:14948-14957 (2020) doi:10.1073/pnas.2003266117
